MNXR181111: alcohol dehydrogenase [NAD(P)+]

Reaction: NADH + (R)-(+)-citronellal = (1S,2S,4R)-isodihydrocarveol + NAD(+)
Not balanced or not checked.
Compounds:
- NADH (MNXM10; chebi:57945), C21H27N7O14P2, charge -2, SMILES NC(=O)C1=CN([C@@H]2O[C@H](COP(=O)([O-])OP(=O)([O-])OC[C@H]3O[C@@H](N4C=NC5=C4N=CN=C5N)[C@H](O)[C@@H]3O)[C@@H](O)[C@H]2O)C=CC1
- (R)-(+)-citronellal (MNXM5387; chebi:299), C10H18O, charge 0, SMILES CC(C)=CCC[C@@H](C)CC=O
- (1S,2S,4R)-isodihydrocarveol (MNXM4907; chebi:50233), C10H18O, charge 0, SMILES C=C(C)[C@@H]1CC[C@H](C)[C@@H](O)C1
- NAD(+) (MNXM8; chebi:57540), C21H26N7O14P2, charge -1, SMILES NC(=O)C1=CC=C[N+]([C@@H]2O[C@H](COP(=O)([O-])OP(=O)([O-])OC[C@H]3O[C@@H](N4C=NC5=C4N=CN=C5N)[C@H](O)[C@@H]3O)[C@@H](O)[C@H]2O)=C1
EC numbers: 1.1.1.71 (alcohol dehydrogenase [NAD(P)(+)])

The same reaction in each source database:
- ModelSEED rxn35775 (alcohol dehydrogenase [NAD(P)+]; ALCOHOL-DEHYDROGENASE-NADP+-RXN.c.metaexp.CPD-10029_CPD-12885_NAD_NADH; alcohol dehydrogenase [NAD(P)]; alcohol:NAD(P)+ oxidoreductase; aldehyde reductase (NADPH/NADH); retinal reductase): NAD + H+ + (1S,2S,4R)-Iso-dihydrocarveol = NADH + (R)-(+)-Citronellal
